Immunological synapse: the gateway to the HIV reservoir
The immunological synapse: the gateway to the HIV reservoir. Deanna A Kulpa, et al. Immunol Rev. 2013 Jul;254(1):305-325. PMC3707302, F3

Notch ligand on a signal-sending cell binds [Jagged1, Jagged2, Delta-like 1 (Dll1), Dll3, and Dll4] to a Notch receptor (Notch 1, 2, 3, and 4) on an adjacent signal-receiving cell. The triggered Notch receptor undergoes two sequential proteolytic cleavages to form a free Notch intracellular domain (NICD), the first cleavage in the extracellular region by ADAM10/17 (a disintegrin and metalloproteinase), and the second by γ-secretase activity of PS (preselin) within the transmembrane domain. The NICD translocates into the nucleus followed by interaction with a transcriptional repressor complex composed of CSL [C-promoter–binding factor (CDF-1) suppressor of Hairless/Lag-1; aka Recombining binding protein suppressor of hairless (RBP-J)] and other corepressors. The NICD–CSL interaction dissociates the repressor complex and recruits MAML (mastermind-like proteins) and coactivators such as p300 to release gene silencing and upregulate Notch target genes. Numb is an inhibitor of Notch signaling. In our proposed model for asymmetric cell division for latency, Notch signaling will be restricted in cells distal to the APC that contain Numb, maintaining Tcm and Tscm phenotype and HIV latency. Cells proximal to the APC will have decreased expression of Numb; thereby maintaining the capacity for Notch signaling, T-cell proliferation, NFκB activity, IFN-γ, and IL-2 production offering a favorable environment for HIV replication.

Text mining of the figure suggests these Homo sapiens genes: ADAM10, ADAM17, NUMB, CD4
